Pathway figure: Disorders of the mTORC1 signaling pathway
Paper: Mosaic Disorders of the PI3K/PTEN/AKT/TSC/mTORC1 signaling pathway. Neera Nathan, et al. Dermatol Clin. ;35(1):51-60. PMC5130114, F1
Text mining of the figure suggests these Homo sapiens genes: PTEN, TSC2, TSC1
